A quantitative model of gastric smooth muscle cellular activation (CellML model, repository ModelEngineering/ExplorerSB)

Publication: PMID 17486452

This CellML version of the model has been encoded by the model author, Alberto Corrias, and is known to produce correct results in JSim and CellMLSimulator. It also passes the online PyCml validation tests with no errors or warnings. This model includes the specification of four pseudo ICC stimulus pulses with a 20s period. More information and simulation results can be found at the Computational Bioengineering Laboratory.
The coordinated activity of the enteric nervous system (ENS), interstitial cells of Cajal (ICC), and smooth muscle (SM) cells is required to generate gastric motility. While the ICC provide a constant source of electrical activity, and can be regarded as the pacemaker of the gastrointestinal (GI) system, the ENS adds an extra level of control. In combination the ICC and ENS act as a stimulus, causing the SM cells to contract and generate slow wave activity in the GI. These regular, autonomous depolarisations are then propagated via gap junctions to the neighbouring SM cells in the gut wall.
SM cells themselves are unable to generate or propagate slow waves autonomously. Instead they response to the electrical stimuli generated by neighbouring ICC as voltage-dependent ion channels embedded within their cell surface membrane become activated and other extracellular ligands and intracellular second messengers (such as calcium ions) also modify the response of the SM cells. As such, the inherent complexity of such a system quickly becomes apparent, and the role of mathematical models in dissecting the system and characterising the different functions of each individual component becomes clear. However, while computational models of cardiac electrophysiology have advanced considerably over the past few years, to date, models of gastric electrophysiology have been limited by the absence of single cell models which form the foundation for the more complex, large scale, integrated models.
In the present study Alberto Corrias and Martin Buist address this issue by presenting an electrophysiolgical model of a single gastric SM cell. The model parameters are based on real, experimentally recorded, physiological data, and the model has also been kept relatively simple to make it computationally efficient, and therefore suitable for embedding within multicellular simulations.
The complete original paper reference is cited below:
A quantitative model of gastric smooth muscle cellular activation, Alberto Corrias and Martin L. Buist, 2007, Annals of Biomedical Engineering, 35, 1595-1607. PubMed ID: 17486452

Component Neural_input
  values: Ach = 1e-05 millimolar
Component Gap_junction
  values: Gcouple = 1.3 conductance units
Component Environment
  values: T = 310 Temperature units, T_exp = 297 Temperature units, F = 96486 F units, R = 8314.4 R units, Q10Ca = 2.1, Q10K = 1.365, Q10Na = 2.45, Ca_o = 2.5 millimolar, Na_o = 137 millimolar, K_o = 5.9 millimolar, Cl_o = 134 millimolar
  FoRT = F / (R * T)
  RToF = R * T / F
  T_correction_Ca = Q10Ca^((T - T_exp) / 10)
  T_correction_K = Q10K^((T - T_exp) / 10)
  T_correction_Na = Q10Na^((T - T_exp) / 10)
  T_correction_BK = 1.1 * (T - T_exp)
Component SM_Membrane
  values: Cm_SM = 77 capacitance units, Vol_SM = 3500 volume units, Vm_SM = -69.75 voltage units, Ca_i = 8e-05 millimolar, Na_i = 10 millimolar, K_i = 164 millimolar
  d(Vm_SM)/dtime = (-1) * 1 / Cm_SM * (I_Na_SM + I_Ltype_SM + I_LVA_SM + I_kr_SM + I_ka_SM + I_BK_SM + I_NSCC_SM + I_bk_SM + (-1) * I_stim)
  d(Ca_i)/dtime = ((-1) * I_Ltype_SM + (-1) * I_LVA_SM) / (2 * 0.001 * F * Vol_SM) + (-1) * J_CaSR_SM
Component I_stim
  values: period = 20000 time units, delta_VICC = 59 voltage units, t_ICCpeak = 98 time units, t_ICCplateau = 7582 time units, t_ICC_stimulus = 10000 time units, V_decay = 37.25 voltage units
  stim_start = {period * 1 if time > period * 1 and time <= period * 2; period * 2 if time > period * 2 and time <= period * 3; period * 3 if time > period * 3 and time <= period * 4; period * 4 if time > period * 4 and time <= period * 5; otherwise 0}
  local_time = time - (stim_start + t_ICCpeak)
  I_stim = {Gcouple * delta_VICC if local_time < t_ICCpeak; Gcouple * delta_VICC * 1 / (1 + exp((local_time - 8000) / 1000)) if local_time >= t_ICCpeak and local_time <= t_ICCplateau; Gcouple * V_decay * 1 / (1 + exp((local_time - 8000) / 150)) if local_time > t_ICCplateau and local_time < t_ICC_stimulus; otherwise 0}
Component d_Ltype_SM
  values: d_Ltype_SM = 0
  d_inf_Ltype_SM = 1 / (1 + exp((Vm_SM + 17) / (-4.3)))
  tau_d_Ltype_SM = T_correction_Ca * 0.47
  d(d_Ltype_SM)/dtime = (d_inf_Ltype_SM - d_Ltype_SM) / tau_d_Ltype_SM
Component f_Ltype_SM
  values: f_Ltype_SM = 0.95
  f_inf_Ltype_SM = 1 / (1 + exp((Vm_SM + 43) / 8.9))
  tau_f_Ltype_SM = T_correction_Ca * 86
  d(f_Ltype_SM)/dtime = (f_inf_Ltype_SM - f_Ltype_SM) / tau_f_Ltype_SM
Component f_ca_Ltype_SM
  values: f_ca_Ltype_SM = 1
  f_ca_inf_Ltype_SM = 1 - 1 / (1 + exp((Ca_i - 8.999e-05 - 0.000214) / (-1.31e-05)))
  tau_f_ca_Ltype_SM = T_correction_Ca * 2
  d(f_ca_Ltype_SM)/dtime = (f_ca_inf_Ltype_SM - f_ca_Ltype_SM) / tau_f_ca_Ltype_SM
Component I_Ltype_SM
  values: G_max_Ltype = 65 conductance units
  E_Ca = 0.5 * RToF * ln(Ca_o / Ca_i)
  I_Ltype_SM = G_max_Ltype * f_Ltype_SM * d_Ltype_SM * f_ca_Ltype_SM * (Vm_SM - E_Ca)
Component J_CaSR_SM
  values: J_max_CaSR = 0.31705 millimolar per millisecond
  J_CaSR_SM = J_max_CaSR * (Ca_i * 1)^1.34
Component d_LVA_SM
  values: d_LVA_SM = 0.02
  d_inf_LVA_SM = 1 / (1 + exp((Vm_SM + 27.5) / (-10.9)))
  tau_d_LVA_SM = T_correction_Ca * 3
  d(d_LVA_SM)/dtime = (d_inf_LVA_SM - d_LVA_SM) / tau_d_LVA_SM
Component f_LVA_SM
  values: f_LVA_SM = 0.99
  f_inf_LVA_SM = 1 / (1 + exp((Vm_SM + 15.8) / 7))
  tau_f_LVA_SM = T_correction_Ca * 7.58 * exp(Vm_SM * 0.00817)
  d(f_LVA_SM)/dtime = (f_inf_LVA_SM - f_LVA_SM) / tau_f_LVA_SM
Component I_LVA_SM
  values: G_max_LVA = 0.18 conductance units
  E_Ca = 0.5 * RToF * ln(Ca_o / Ca_i)
  I_LVA_SM = G_max_LVA * f_LVA_SM * d_LVA_SM * (Vm_SM - E_Ca)
Component d_BK_SM
  d_BK_SM = 1 / (1 + exp(Vm_SM / (-17) - 2 * ln(Ca_i / 0.001)))
Component I_BK_SM
  values: G_max_BK = 45.7 conductance units
  E_K = RToF * ln(K_o / K_i)
  I_BK_SM = (G_max_BK + T_correction_BK) * d_BK_SM * (Vm_SM - E_K)
Component I_bk_SM
  values: G_max_bk = 0.0144 conductance units
  E_K = RToF * ln(K_o / K_i)
  I_bk_SM = G_max_bk * (Vm_SM - E_K)
Component xr1_SM
  values: xr1_SM = 0
  xr1_inf_SM = 1 / (1 + exp((Vm_SM + 27) / (-5)))
  tau_xr1_SM = T_correction_K * 80
  d(xr1_SM)/dtime = (xr1_inf_SM - xr1_SM) / tau_xr1_SM
Component xr2_SM
  values: xr2_SM = 0.82
  xr2_inf_SM = 0.2 + 0.8 / (1 + exp((Vm_SM + 58) / 10))
  tau_xr2_SM = T_correction_K * (-707 + 1481 * exp((Vm_SM + 36) / 95))
  d(xr2_SM)/dtime = (xr2_inf_SM - xr2_SM) / tau_xr2_SM
Component I_kr_SM
  values: G_max_kr_SM = 35 conductance units
  E_K = RToF * ln(K_o / K_i)
  I_kr_SM = G_max_kr_SM * xr1_SM * xr2_SM * (Vm_SM - E_K)
Component m_Na_SM
  values: m_Na_SM = 0.005
  m_inf_Na = 1 / (1 + exp((Vm_SM + 47) / (-4.8)))
  tau_m_Na = T_correction_Na * (Vm_SM * (-0.017) * 1 + 0.44)
  d(m_Na_SM)/dtime = (m_inf_Na - m_Na_SM) / tau_m_Na
Component h_Na_SM
  values: h_Na_SM = 0.05787
  h_inf_Na = 1 / (1 + exp((Vm_SM + 78) / 3))
  tau_h_Na = T_correction_Na * (Vm_SM * (-0.25) * 1 + 5.5)
  d(h_Na_SM)/dtime = (h_inf_Na - h_Na_SM) / tau_h_Na
Component I_Na_SM
  values: G_max_Na_SM = 3 conductance units
  E_Na = RToF * ln(Na_o / Na_i)
  I_Na_SM = G_max_Na_SM * h_Na_SM * m_Na_SM * (Vm_SM - E_Na)
Component xa1_SM
  values: xa1_SM = 0.00414
  xa1_inf_SM = 1 / (1 + exp((Vm_SM + 26.5) / (-7.9)))
  tau_xa1_SM = T_correction_K * (31.8 + 175 * exp((-0.5) * ((Vm_SM + 44.4) / 22.3)^2))
  d(xa1_SM)/dtime = (xa1_inf_SM - xa1_SM) / tau_xa1_SM
Component xa2_SM
  values: xa2_SM = 0.72
  xa2_inf_SM = 0.1 + 0.9 / (1 + exp((Vm_SM + 65) / 6.2))
  tau_xa2_SM = T_correction_K * 90
  d(xa2_SM)/dtime = (xa2_inf_SM - xa2_SM) / tau_xa2_SM
Component I_ka_SM
  values: G_max_ka_SM = 9 conductance units
  E_K = RToF * ln(K_o / K_i)
  I_ka_SM = G_max_ka_SM * xa1_SM * xa2_SM * (Vm_SM - E_K)
Component m_NSCC_SM
  values: m_NSCC_SM = 0
  m_inf_NSCC_SM = 1 / (1 + exp((Vm_SM + 25) / (-20)))
  tau_m_NSCC_SM = 1 / (1 + exp((Vm_SM + 66) / (-26))) * 150
  d(m_NSCC_SM)/dtime = (m_inf_NSCC_SM - m_NSCC_SM) / tau_m_NSCC_SM
Component I_NSCC_SM
  values: E_NSCC = -28 voltage units, G_max_NSCC_SM = 50 conductance units
  f_ca_NSCC_SM = 1 / (1 + (Ca_i / 0.0002)^(-4))
  rach_NSCC_SM = 1 / (1 + 0.01 / Ach)
  I_NSCC_SM = G_max_NSCC_SM * m_NSCC_SM * f_ca_NSCC_SM * rach_NSCC_SM * (Vm_SM - E_NSCC)